Organism: Homo sapiens
Source: HGNC, functional category of intercellular communication
Parent category: receptor

Members (11):
FZD1, FZD10, FZD2, FZD3, FZD4, FZD5, FZD6, FZD7, FZD8, FZD9, SMO

Category: frizzled